Possible Homo sapiens genes, matched automatically to the figure's text: CCL19, CCL3, CCL8, CCL23, CCL13, CCR9, CCR7, CCR2, CCR3, CCR6, CXCL16, CXCL17, CXCR2, CXCR3, CXCR4, CXCR6, TSLP, CSF2, IL13, EPO, TPO, LEP, EPOR, MPL, LEPR, IL6, IL11, IL27, CNTF, OSM, IL10, IL23R, IL27RA, OSMR, CNTFR, IL20RA, IL10RB, IFNK, IFNGR2, ST2, IL17RC, IL17RB, IL17RE, CD4, TNF, LTA, LTB, EDA, FAS, EDAR, NGFR, CD27, CD40, RELT

Caption: Hierarchical clustering of HS biomarkers in the KEGG GO C-C receptor interaction pathway. Genes which are positively regulated in HS are shown in green color, those downregulated with red color. Gray color corresponds to genes with a diversified reported regulation.
Paper: Hidradenitis Suppurativa and Comorbid Disorder Biomarkers, Druggable Genes, New Drugs and Drug Repurposing—A Molecular Meta-Analysis. Viktor A. Zouboulis, et al. Pharmaceutics. 2022 Jan;14(1):44. PMC8779519, F2
Pathway figure: Hidradenitis Suppurativa and Comorbid Disorder Biomarkers, Druggable Genes, New Drugs and Drug Repurposing—A Molecular Meta-Analysis
